Organism: Homo sapiens
Source: DisGeNet, disease

Members (2):
APP, SORL1

Category: Alzheimer Disease, Early-Onset, With Cerebral Amyloid Angiopathy